Relations of Homo sapiens ANO9 in Comparative Toxicogenomics Database, through Pathway Commons

ANO9 is affected by N(alpha)-methyl-L-tryptophan [PMID 31054353]; acetylsalicylic acid [PMID 11906190]; aflatoxin B1 [PMID 30157460]; aristolochic acid A [PMID 33212167]; benzo[a]pyrene [PMID 27901495]; sulforaphane [PMID 31838189]; testosterone [PMID 33359661]; triclosan [PMID 30510588]; urethane [PMID 28818685]; valproic acid [PMID 29154799].